MNXR173166: N-Acetyl-D-glucosamine amidohydrolase

Reaction: beta-D-glucosamine + H(+) + acetate = N-acetyl-beta-D-glucosamine + H2O
Mass and charge balanced.
Compounds:
- beta-D-glucosamine (MNXM1105684; chebi:28393), C6H13NO5, charge 0, SMILES N[C@@H]1[C@@H](O)[C@H](O)[C@@H](CO)O[C@H]1O
- H(+) (MNXM1; mnx:PROTON), H, charge 1, SMILES [H+]
- acetate (MNXM26; chebi:30089), C2H3O2, charge -1, SMILES CC(=O)[O-]
- N-acetyl-beta-D-glucosamine (MNXM2138; chebi:28009), C8H15NO6, charge 0, SMILES CC(=O)N[C@@H]1[C@@H](O)[C@H](O)[C@@H](CO)O[C@H]1O
- H2O (WATER; mnx:WATER), H2O, charge 0, SMILES [H]O[H]
EC numbers: 3.5.1.33 (N-acetylglucosamine deacetylase)

The same reaction in each source database:
- ModelSEED rxn15154 (N-Acetyl-D-glucosamine amidohydrolase; R01200): H2O + N-Acetyl-beta-D-glucosamine = Acetate + beta-D-Glucosamine
